MNXR122057: Delta(3)-Delta(2)-enoyl-CoA isomerase

Reaction: a 4-saturated (2E)-enoyl-CoA = a (3E)-enoyl-CoA
Not balanced or not checked.
Compounds:
- a 4-saturated (2E)-enoyl-CoA (MNXM728526; chebi:85097), C25H35N7O17P3S*, charge -4, SMILES [*]C/C=C/C(=O)SCCNC(=O)CCNC(=O)[C@H](O)C(C)(C)COP(=O)([O-])OP(=O)([O-])OC[C@H]1O[C@@H](N2C=NC3=C2N=CN=C3N)[C@H](O)[C@@H]1OP(=O)([O-])[O-]
- a (3E)-enoyl-CoA (MNXM96402; chebi:58521), C25H35N7O17P3S*, charge -4, SMILES [*]/C=C/CC(=O)SCCNC(=O)CCNC(=O)[C@H](O)C(C)(C)COP(=O)([O-])OP(=O)([O-])OC[C@H]1O[C@@H](N2C=NC3=C2N=CN=C3N)[C@H](O)[C@@H]1OP(=O)([O-])[O-]
EC numbers: 5.3.3.8 (Delta(3)-Delta(2)-enoyl-CoA isomerase)

The same reaction in each source database:
- MetaCyc RXN-7836: a (3E)-3-enoyl-CoA <=> a (2E)-2-enoyl-CoA
- Rhea 45228: a (3E)-enoyl-CoA = a 4-saturated (2E)-enoyl-CoA
